MNXR185581: reaction in the MetaNetX namespace

Reaction: (31R)-8-ethyl-12-methylbacteriochlorophyll e (MNXM1100912) + diphosphate (MNXM11) = (31R)-8-ethyl-12-methylbacteriochlorophyllide e (MNXM1100925) + (2E,6E)-farnesyl diphosphate (MNXM1363833)
Not balanced or not checked.
Compounds:
- (31R)-8-ethyl-12-methylbacteriochlorophyll e (MNXM1100912; seedM:cpd35646)
- diphosphate (MNXM11; chebi:33019), HO7P2, charge -3, SMILES [H]OP(=O)([O-])OP(=O)([O-])[O-]
- (31R)-8-ethyl-12-methylbacteriochlorophyllide e (MNXM1100925; seedM:cpd35749)
- (2E,6E)-farnesyl diphosphate (MNXM1363833; chebi:175763), C15H25O7P2, charge -3, SMILES CC(C)=CCC/C(C)=C/CC/C(C)=C/COP(=O)([O-])OP(=O)([O-])[O-]

The same reaction in each source database:
- ModelSEED rxn44171: Farnesyldiphosphate + (31R)-8-ethyl-12-methylbacteriochlorophyllide e = PPi + (31R)-8-ethyl-12-methylbacteriochlorophyll e
